# matrilin
Organism: Homo sapiens
Source: HGNC, functional category of intercellular communication
Parent category: ecm

Members (4):
1. MATN1, MATN2, MATN3, MATN4